Relations of Homo sapiens DLG2 in PhosphoSitePlus, through Pathway Commons

DLG2 has its phosphorylation controlled by MAPK1 [PMID 22618309].